ATG31 (SGD:S000002429)
GO-CAM causal activity model. Organism: Saccharomyces cerevisiae S288C.

Annotated activities:
- ATG31 acts in autophagy of mitochondrion [mutant phenotype: PMID 19793921]
- ATG31 has no recorded molecular function [no data found: GO_REF:0000015]
- ATG31 acts in autophagy [mutant phenotype: PMID 17362880]
- ATG31 acts in piecemeal microautophagy of the nucleus [mutant phenotype: PMID 18701704]
- ATG31 acts in nucleophagy [mutant phenotype: PMID 22768199]
Other statements:
- ATG31 (located in cytoplasm) [high throughput direct assay: PMID 14562095]
- ATG31 (located in cytosol) [high throughput direct assay: PMID 26928762]
- ATG31 (located in phagophore assembly site) [direct assay: PMID 17362880]
- ATG31 (part of Atg1/ULK1 kinase complex) [direct assay: PMID 26753620]